Regulon: dcuR regulon
Species: Escherichia coli K-12 MG1655
Database: CoryneRegNet 7
Regulator gene: b4124, DNA-binding transcriptional activator DcuR

Activated targets (9):
Operon starting at b4154
  - frdA (b4154), fumarate reductase flavoprotein subunit: site TAATTTAATTACTAAAC, experimental (RegulonDB)
  - frdD (b4151), fumarate reductase membrane protein FrdD: experimental (RegulonDB)
  - frdB (b4153), fumarate reductase: experimental (RegulonDB)
  - frdC (b4152), fumarate reductase membrane protein FrdC: experimental (RegulonDB)
Operon starting at b4123
  - fumB (b4122), fumarase B: experimental (RegulonDB)
  - dcuB (b4123), anaerobic C4-dicarboxylate transporter DcuB: site TAGTTAATTAACTTTTG and GTTTTGAAATTAAAAAC, experimental (RegulonDB)
- dctA (b3528), C4 dicarboxylate/orotate:H(+) symporter: site CACTTTTTAAAGTTTTG, experimental (RegulonDB)
Operon starting at b0619
  - dpiB (b0619), sensor histidine kinase DpiB: site GATTTTAAGTTTTTTAA and GATTTAATGAATAAAAT, experimental (RegulonDB)
  - dpiA (b0620), DNA-binding transcriptional dual regulator DpiA: experimental (RegulonDB)
